Curated chemical-gene interactions, Comparative Toxicogenomics Database
Organism: Xenopus laevis

Effects on cell and tissue processes:
- the compound inhibits the reaction [Ivermectin results in increased pigmentation], in Tissues (PMID 26443706)

Compound: 2',5'-dideoxyadenosine (MeSH C021008)
